The Blood Vessel Epicardial Substance (BVES) Family (TC 8.A.129)

Transporter Classification Database family. Class 8: Accessory Factors Involved in Transport; subclass 8.A: Auxiliary transport proteins. 7 transport systems.

8.A.129.1.1  BVES of 260 aas and 3 TMSs; It regulates junctions and potassium channels (see family description).
  Example: BVES of Homo sapiens
  Protein: POPDC1 (Q8NE79) - Popeye domain-containing protein 1 - Homo sapiens (Human) - 2 TMS - Lateral cell membrane

8.A.129.1.2  Popeye domain-containing protein 3 of 305 aas and 3 TMSs near the N-terminus.
  Example: Popeye protein of Tinamus guttatus (white-throated tinamou)
  Protein: XP_010212262.1 - PREDICTED: popeye domain-containing protein 3 - Tinamus guttatus - 2 TMS

8.A.129.1.3  Uncharacterized cyclic nucleotide-binding domain-containing protein of 218 aas and 2 or 3 TMSs.
  Example: UP of Solimonas fluminis
  Protein: WP_104230372.1 - cyclic nucleotide-binding domain-containing protein - Solimonas fluminis - 2 TMS

8.A.129.1.4  Uncharacterized cyclic nucleotide-binding domain-containing protein of 295 aas and 4 N-terminal TMSs (Yau 1994).
  Example: UP of Planctomycetes bacterium HG15A2
  Protein: WP_145057599.1 - cyclic nucleotide-binding domain-containing protein - Planctomycetes bacterium HG15A2 - 4 TMS

8.A.129.1.5  Uncharacterized blood vessel epicardial substance-like protein (BVESL) of 355 aas and 3 or more TMSs.
  Example: BVES of Hondaea fermentalgiana
  Protein: GBG30116.1 - Blood vessel epicardial substance - Hondaea fermentalgiana - 3 TMS

8.A.129.1.6  Uncharacterized protein of 1099 aas and 2 or more TMSs.
  Example: UP of Eimeria mitis
  Protein: XP_013349430.1 - hypothetical protein, conserved - Eimeria mitis - 2 TMS

8.A.129.1.7  Uncharacterized protein of 674 aas and 3 central TMSs
  Example: UP of Chara braunii
  Protein: GBG75892.1 - hypothetical protein CBR_g21134 - Chara braunii - 2 TMS